Relations of Homo sapiens TUBA3E in Comparative Toxicogenomics Database, through Pathway Commons
Pathway Commons computed the links between genes from records about chemicals. Many just mean that two genes share a chemical or a treatment in the cited papers.

TUBA3E has its expression controlled by ESR2 [PMID 20404318].
TUBA3E is affected by 17beta-estradiol [PMID 20404318, 31614463]; 3,3',5,5'-tetrabromobisphenol A [PMID 31675489]; N(alpha)-methyl-L-tryptophan [PMID 31054353]; N-Nitrosopyrrolidine [PMID 32234424]; O-methyleugenol [PMID 32234424]; aflatoxin B1 [PMID 32234424]; bisphenol A [PMID 31715268]; decabromodiphenyl ether [PMID 31675489]; tunicamycin [PMID 22378314]; valproic acid [PMID 29154799].